A KEGG ortholog group

## Pathways
  mTOR signaling pathway (map04150)
  Wnt signaling pathway (map04310)
  Hippo signaling pathway (map04390)
  Cadherin signaling (map04519)
  Signaling pathways regulating pluripotency of stem cells (map04550)
  Melanogenesis (map04916)
  Cushing syndrome (map04934)
  Alzheimer disease (map05010)
  Pathways of neurodegeneration - multiple diseases (map05022)
  Human papillomavirus infection (map05165)
  Pathways in cancer (map05200)
  Proteoglycans in cancer (map05205)
  Basal cell carcinoma (map05217)
  Breast cancer (map05224)
  Hepatocellular carcinoma (map05225)
  Gastric cancer (map05226)

## Diseases
  Omodysplasia (H02154)

## Functional classification
  KEGG Orthology (KO) > Brite Hierarchies > Protein families: signaling and cellular processes > G protein-coupled receptors
  G protein-coupled receptors > Frizzled / Smoothened family

The ortholog described above: frizzled 2
KEGG ortholog K02235
Symbol: FZD2

## Genes in model organisms
  Homo sapiens (human): FZD2
  Mus musculus (house mouse): Fzd2
  Rattus norvegicus (rat): Fzd2
  Danio rerio (zebrafish): fzd2

## Cross-references
  GO: 0042813

## References
  Sagara N et al. Molecular cloning, differential expression, and chromosomal localization of human frizzled-1, frizzled-2, and frizzled-7. Biochem Biophys Res Commun 252:117-22 (1998) PMID:9813155
